Pathway figure: Innate immune recognition of the microbiota promotes host-microbial symbiosis
Paper: Innate immune recognition of the microbiota promotes host-microbial symbiosis. Hiutung Chu, et al. Nat Immunol. ;14(7):668-675. PMC4109969, F1
Text mining of the figure suggests these Drosophila melanogaster genes: Spp, hydra, PGRP-LB, PGRP-LC, imd, Myd88, pirk

Caption: (a) Macroscopic view of Drosophilia and the midgut. (b)| PGRP-LC expression on the cell surface senses DAP-PGN (from Gram-negative bacteria), triggering the Imd pathway and the production of additional PGRPs, AMPs, Caudal and Pirk ( negative regulators of the Imd pathway). The amidase PGRP-LB, induced upon Imd activation, cleaves microbiota-derived PGN, blocking additional activation of the Imd pathway. (c) | Macroscopic view of the Hydra body plan consisting of two layers of epithelial cells, with the outermost layer exposed to bacterial symbionts. (d) | PRR signaling in Hydra is mediated by the HyLRR-2-HyTRR-1 complex, where HyLRR-2 serves as the receptor and HyTRR-1 serves as the transmembrane domain. Upon MAMP stimulation, MyD88 is recruited, triggering the production of AMPs such as periculin-1. Maternal expression of periculin-1 is responsible for shaping bacterial colonization in embryos, and re-establishing bacterial homeostasis in adults. (e) | Macroscopic view of the bobtail squid (E. scolopes) and the maturation of the light organ, induced upon colonization with V. fisheri. (f) | E. scolopes expresses four PGRPs. EsPGRP-3 and -4 function as cell surface receptors that recognize MAMPs, resulting in signaling activation. EsPGRP-2 is secreted by epithelial cells and crypts of the light organ, and detoxifies PGN via amidase activity to dampen immune responses. Loss of EsPGRP-1 upon colonization by V. fisheri results in apoptosis and loss of appendages, marking the maturation of the light organ.
